One subsystem of Recon3D, a genome-scale metabolic model of Homo sapiens, version 3.01: 1972 reactions and 40 genes (part 4 of 5).

reaction | equation | compartment | EC | gene rule | PMID
Apo-Cii Protein Assembly | 404 H2O + 404 ATP + 8 L-Glutamate + 4 L-Aspartate + 7 L-Alanine + L-Asparagine + 8 L-Glutamine + 5 Glycine + 9 L-Serine + 10 L-Threonine + 6 L-Lysine + 2 L-Arginine + 3 L-Methionine + 5 L-Tyrosine + L-Isoleucine + 15 L-Leucine + L-Tryptophan + 4 L-Phenylalanine + 5 L-Proline + 7 L-Valine → 303 ADP + 303 Orthophosphate + 101 AMP + 101 Diphosphate + ApoC2 | cytosol | - | APOC2 | 10049700, 10574970, 11389679, 11557028, 11564694, 12824232, 12930836, 14574404, 16288981, 911815
Protein Degradation | 50 H2O + 50 ATP + ApoC2 → 50 ADP + 50 Orthophosphate + 8 L-Glutamate + 4 L-Aspartate + 7 L-Alanine + L-Asparagine + 8 L-Glutamine + 5 Glycine + 9 L-Serine + 10 L-Threonine + 6 L-Lysine + 2 L-Arginine + 3 L-Methionine + 5 L-Tyrosine + L-Isoleucine + 15 L-Leucine + L-Tryptophan + 4 L-Phenylalanine + 5 L-Proline + 7 L-Valine | cytosol | - | - | 17466261
Apo-Ciii Protein Assembly | 396 H2O + 396 ATP + 5 L-Glutamate + 7 L-Aspartate + 15 L-Alanine + 6 L-Glutamine + 3 Glycine + 12 L-Serine + 5 L-Threonine + 6 L-Lysine + 4 L-Arginine + 3 L-Methionine + L-Histidine + 2 L-Tyrosine + 11 L-Leucine + 3 L-Tryptophan + 4 L-Phenylalanine + 3 L-Proline + 9 L-Valine → 297 ADP + 297 Orthophosphate + 99 AMP + 99 Diphosphate + ApoC3 | cytosol | - | APOC3 | 10049700, 10574970, 11389679, 11557028, 11564694, 12824232, 12930836, 14574404, 16288981, 911815
Protein Degradation | 49 H2O + 49 ATP + ApoC3 → 49 ADP + 49 Orthophosphate + 5 L-Glutamate + 7 L-Aspartate + 15 L-Alanine + 6 L-Glutamine + 3 Glycine + 12 L-Serine + 5 L-Threonine + 6 L-Lysine + 4 L-Arginine + 3 L-Methionine + L-Histidine + 2 L-Tyrosine + 11 L-Leucine + 3 L-Tryptophan + 4 L-Phenylalanine + 3 L-Proline + 9 L-Valine | cytosol | - | - | 17466261
Fibrinogen Alpha Chain Protein Assembly | 10696 H2O + 10696 ATP + 186 L-Glutamate + 176 L-Aspartate + 134 L-Alanine + 138 L-Asparagine + 48 L-Cysteine + 110 L-Glutamine + 262 Glycine + 278 L-Serine + 182 L-Threonine + 154 L-Lysine + 134 L-Arginine + 48 L-Methionine + 62 L-Histidine + 98 L-Tyrosine + 104 L-Isoleucine + 166 L-Leucine + 60 L-Tryptophan + 98 L-Phenylalanine + 114 L-Proline + 122 L-Valine → 8022 ADP + 8022 Orthophosphate + 2674 AMP + 2674 Diphosphate + Fibrinogen | cytosol | - | FGA | 10049700, 10574970, 11389679, 11557028, 11564694, 12824232, 12930836, 14574404, 16288981, 911815
Protein Degradation | 1337 H2O + 1337 ATP + Fibrinogen → 1337 ADP + 1337 Orthophosphate + 186 L-Glutamate + 176 L-Aspartate + 134 L-Alanine + 138 L-Asparagine + 48 L-Cysteine + 110 L-Glutamine + 262 Glycine + 278 L-Serine + 182 L-Threonine + 154 L-Lysine + 134 L-Arginine + 48 L-Methionine + 62 L-Histidine + 98 L-Tyrosine + 104 L-Isoleucine + 166 L-Leucine + 60 L-Tryptophan + 98 L-Phenylalanine + 114 L-Proline + 122 L-Valine | cytosol | - | - | 17466261
Haptoglobin Protein Assembly | 1624 H2O + 1624 ATP + 25 L-Glutamate + 25 L-Aspartate + 30 L-Alanine + 21 L-Asparagine + 12 L-Cysteine + 17 L-Glutamine + 31 Glycine + 18 L-Serine + 22 L-Threonine + 35 L-Lysine + 9 L-Arginine + 5 L-Methionine + 13 L-Histidine + 21 L-Tyrosine + 18 L-Isoleucine + 31 L-Leucine + 8 L-Tryptophan + 8 L-Phenylalanine + 21 L-Proline + 36 L-Valine → 1218 ADP + 1218 Orthophosphate + 406 AMP + 406 Diphosphate + Haptoglobin | cytosol | - | - | 10049700, 10574970, 11389679, 11557028, 11564694, 12824232, 12930836, 14574404, 16288981, 911815
Protein Degradation | 203 H2O + 203 ATP + Haptoglobin → 203 ADP + 203 Orthophosphate + 25 L-Glutamate + 25 L-Aspartate + 30 L-Alanine + 21 L-Asparagine + 12 L-Cysteine + 17 L-Glutamine + 31 Glycine + 18 L-Serine + 22 L-Threonine + 35 L-Lysine + 9 L-Arginine + 5 L-Methionine + 13 L-Histidine + 21 L-Tyrosine + 18 L-Isoleucine + 31 L-Leucine + 8 L-Tryptophan + 8 L-Phenylalanine + 21 L-Proline + 36 L-Valine | cytosol | - | - | 17466261
Plasminogen Protein Assembly | 3240 H2O + 3240 ATP + 56 L-Glutamate + 36 L-Aspartate + 37 L-Alanine + 40 L-Asparagine + 48 L-Cysteine + 31 L-Glutamine + 62 Glycine + 56 L-Serine + 61 L-Threonine + 49 L-Lysine + 42 L-Arginine + 11 L-Methionine + 24 L-Histidine + 30 L-Tyrosine + 22 L-Isoleucine + 48 L-Leucine + 19 L-Tryptophan + 21 L-Phenylalanine + 69 L-Proline + 48 L-Valine → 2430 ADP + 2430 Orthophosphate + 810 AMP + 810 Diphosphate + Plasminogen | cytosol | - | PLG | 10049700, 10574970, 11389679, 11557028, 11564694, 12824232, 12930836, 14574404, 16288981, 911815
Protein Degradation | 405 H2O + 405 ATP + Plasminogen → 405 ADP + 405 Orthophosphate + 56 L-Glutamate + 36 L-Aspartate + 37 L-Alanine + 40 L-Asparagine + 48 L-Cysteine + 31 L-Glutamine + 62 Glycine + 56 L-Serine + 61 L-Threonine + 49 L-Lysine + 42 L-Arginine + 11 L-Methionine + 24 L-Histidine + 30 L-Tyrosine + 22 L-Isoleucine + 48 L-Leucine + 19 L-Tryptophan + 21 L-Phenylalanine + 69 L-Proline + 48 L-Valine | cytosol | - | - | 17466261
Prothrombin Protein Assembly | 2488 H2O + 2488 ATP + 51 L-Glutamate + 35 L-Aspartate + 42 L-Alanine + 25 L-Asparagine + 26 L-Cysteine + 26 L-Glutamine + 49 Glycine + 38 L-Serine + 36 L-Threonine + 29 L-Lysine + 44 L-Arginine + 9 L-Methionine + 13 L-Histidine + 21 L-Tyrosine + 22 L-Isoleucine + 51 L-Leucine + 14 L-Tryptophan + 21 L-Phenylalanine + 33 L-Proline + 37 L-Valine → 1866 ADP + 1866 Orthophosphate + 622 AMP + 622 Diphosphate + Prothrombin | cytosol | - | F2 | 10049700, 10574970, 11389679, 11557028, 11564694, 12824232, 12930836, 14574404, 16288981, 911815
Protein Degradation | 311 H2O + 311 ATP + Prothrombin → 311 ADP + 311 Orthophosphate + 51 L-Glutamate + 35 L-Aspartate + 42 L-Alanine + 25 L-Asparagine + 26 L-Cysteine + 26 L-Glutamine + 49 Glycine + 38 L-Serine + 36 L-Threonine + 29 L-Lysine + 44 L-Arginine + 9 L-Methionine + 13 L-Histidine + 21 L-Tyrosine + 22 L-Isoleucine + 51 L-Leucine + 14 L-Tryptophan + 21 L-Phenylalanine + 33 L-Proline + 37 L-Valine | cytosol | - | - | 17466261
T9 Protein Assembly | 2792 H2O + 2792 ATP + 42 L-Glutamate + 45 L-Aspartate + 61 L-Alanine + 34 L-Asparagine + 40 L-Cysteine + 17 L-Glutamine + 52 Glycine + 41 L-Serine + 30 L-Threonine + 58 L-Lysine + 27 L-Arginine + 10 L-Methionine + 19 L-Histidine + 26 L-Tyrosine + 15 L-Isoleucine + 65 L-Leucine + 8 L-Tryptophan + 28 L-Phenylalanine + 32 L-Proline + 48 L-Valine → 2094 ADP + 2094 Orthophosphate + 698 AMP + 698 Diphosphate + Apotransferin | cytosol | - | TFRC | 10049700, 10574970, 11389679, 11557028, 11564694, 12824232, 12930836, 14574404, 16288981, 911815
Protein Degradation | 349 H2O + 349 ATP + Apotransferin → 349 ADP + 349 Orthophosphate + 42 L-Glutamate + 45 L-Aspartate + 61 L-Alanine + 34 L-Asparagine + 40 L-Cysteine + 17 L-Glutamine + 52 Glycine + 41 L-Serine + 30 L-Threonine + 58 L-Lysine + 27 L-Arginine + 10 L-Methionine + 19 L-Histidine + 26 L-Tyrosine + 15 L-Isoleucine + 65 L-Leucine + 8 L-Tryptophan + 28 L-Phenylalanine + 32 L-Proline + 48 L-Valine | cytosol | - | - | 17466261
Apo-E Protein Assembly | 1268 H2O + 1268 ATP + 40 L-Glutamate + 11 L-Aspartate + 39 L-Alanine + L-Asparagine + 2 L-Cysteine + 32 L-Glutamine + 18 Glycine + 14 L-Serine + 12 L-Threonine + 13 L-Lysine + 34 L-Arginine + 8 L-Methionine + 2 L-Histidine + 4 L-Tyrosine + 2 L-Isoleucine + 41 L-Leucine + 8 L-Tryptophan + 4 L-Phenylalanine + 8 L-Proline + 24 L-Valine → 951 ADP + 951 Orthophosphate + 317 AMP + 317 Diphosphate + ApoE | cytosol | 4.1.3.6 | APOE | 11741334
Protein Degradation | 158 H2O + 158 ATP + ApoE → 158 ADP + 158 Orthophosphate + 40 L-Glutamate + 11 L-Aspartate + 39 L-Alanine + L-Asparagine + 2 L-Cysteine + 32 L-Glutamine + 18 Glycine + 14 L-Serine + 12 L-Threonine + 13 L-Lysine + 34 L-Arginine + 8 L-Methionine + 2 L-Histidine + 4 L-Tyrosine + 2 L-Isoleucine + 41 L-Leucine + 8 L-Tryptophan + 4 L-Phenylalanine + 8 L-Proline + 24 L-Valine | cytosol | - | - | 17466261
Apo-Ai Protein Assembly | 1068 H2O + 1068 ATP + 30 L-Glutamate + 16 L-Aspartate + 23 L-Alanine + 5 L-Asparagine + 19 L-Glutamine + 11 Glycine + 16 L-Serine + 12 L-Threonine + 22 L-Lysine + 17 L-Arginine + 4 L-Methionine + 6 L-Histidine + 7 L-Tyrosine + 41 L-Leucine + 5 L-Tryptophan + 8 L-Phenylalanine + 10 L-Proline + 15 L-Valine → 801 ADP + 801 Orthophosphate + 267 AMP + 267 Diphosphate + Apoa1 | cytosol | 4.1.3.6 | APOA1 | 11741334
Protein Degradation | 133 H2O + 133 ATP + Apoa1 → 133 ADP + 133 Orthophosphate + 30 L-Glutamate + 16 L-Aspartate + 23 L-Alanine + 5 L-Asparagine + 19 L-Glutamine + 11 Glycine + 16 L-Serine + 12 L-Threonine + 22 L-Lysine + 17 L-Arginine + 4 L-Methionine + 6 L-Histidine + 7 L-Tyrosine + 41 L-Leucine + 5 L-Tryptophan + 8 L-Phenylalanine + 10 L-Proline + 15 L-Valine | cytosol | 2.3.1.85 | - | 17466261
Adf Protein Assembly | 420 H2O + 420 ATP + 10 L-Glutamate + 7 L-Aspartate + 8 L-Alanine + 3 L-Asparagine + 5 L-Cysteine + 5 L-Glutamine + 5 Glycine + 7 L-Serine + 4 L-Threonine + 12 L-Lysine + 3 L-Methionine + L-Histidine + L-Tyrosine + 4 L-Isoleucine + 6 L-Leucine + L-Tryptophan + 9 L-Phenylalanine + 3 L-Proline + 11 L-Valine → 315 ADP + 315 Orthophosphate + 105 AMP + 105 Diphosphate + Reduced Thioredoxin | cytosol | 3.1.1.13 | TXN | 14702039, 15164053, 16097034, 1874447, 1998498, 2176490, 2785919, 3170595
Mtrx Protein Assembly | 664 H2O + 664 ATP + 6 L-Glutamate + 12 L-Aspartate + 11 L-Alanine + 4 L-Asparagine + 3 L-Cysteine + 10 L-Glutamine + 10 Glycine + 8 L-Serine + 12 L-Threonine + 11 L-Lysine + 9 L-Arginine + 4 L-Methionine + 3 L-Histidine + 2 L-Tyrosine + 9 L-Isoleucine + 15 L-Leucine + 2 L-Tryptophan + 6 L-Phenylalanine + 12 L-Proline + 17 L-Valine → 498 ADP + 498 Orthophosphate + 166 AMP + 166 Diphosphate + Reduced Thioredoxin | cytosol | 3.1.1.13 | TXN2 | 10591208, 12032145, 12080052, 15461802, 15489334, 16195549
Glycogenin Protein Assembly | 1400 H2O + 1400 ATP + 15 L-Glutamate + 26 L-Aspartate + 22 L-Alanine + 12 L-Asparagine + 6 L-Cysteine + 14 L-Glutamine + 18 Glycine + 31 L-Serine + 25 L-Threonine + 18 L-Lysine + 12 L-Arginine + 8 L-Methionine + 9 L-Histidine + 13 L-Tyrosine + 12 L-Isoleucine + 39 L-Leucine + 7 L-Tryptophan + 20 L-Phenylalanine + 15 L-Proline + 28 L-Valine → 1050 ADP + 1050 Orthophosphate + 350 AMP + 350 Diphosphate + Primed Glycogenin (Glycogenin-8[1,4-Glc]) | cytosol | - | GYG2 or GYG1 | 10395894, 10721716, 15489334, 8602861, 8661012
Protein Degradation | 175 H2O + 175 ATP + Primed Glycogenin (Glycogenin-8[1,4-Glc]) → 175 ADP + 175 Orthophosphate + 15 L-Glutamate + 26 L-Aspartate + 22 L-Alanine + 12 L-Asparagine + 6 L-Cysteine + 14 L-Glutamine + 18 Glycine + 31 L-Serine + 25 L-Threonine + 18 L-Lysine + 12 L-Arginine + 8 L-Methionine + 9 L-Histidine + 13 L-Tyrosine + 12 L-Isoleucine + 39 L-Leucine + 7 L-Tryptophan + 20 L-Phenylalanine + 15 L-Proline + 28 L-Valine | cytosol | - | - | 10395894, 10721716, 15489334, 8602861, 8661012
Acp Protein Assembly | 348 H2O + 9 L-Glutamate + 13 L-Aspartate + 348 ATP + 3 L-Alanine + 3 Glycine + 7 L-Lysine + L-Arginine + L-Asparagine + L-Cysteine + 3 L-Serine + 3 L-Glutamine + 8 L-Isoleucine + 10 L-Leucine + 5 L-Proline + 3 L-Phenylalanine + 4 L-Tyrosine + 6 L-Valine + L-Threonine + 5 L-Methionine + L-Histidine → 261 ADP + 261 Orthophosphate + 87 AMP + 87 Diphosphate + Mitoapo-ACP | mitochondrion | - | NDUFAB1 | 10049700, 10574970, 11389679, 11557028, 11564694, 12824232, 12930836, 14574404, 16288981, 911815
Protein Degradation | 43 H2O + 43 ATP + Mitoapo-ACP → 9 L-Glutamate + 13 L-Aspartate + 43 ADP + 43 Orthophosphate + 3 L-Alanine + 3 Glycine + 7 L-Lysine + L-Arginine + L-Asparagine + L-Cysteine + 3 L-Serine + 3 L-Glutamine + 8 L-Isoleucine + 10 L-Leucine + 5 L-Proline + 3 L-Phenylalanine + 4 L-Tyrosine + 6 L-Valine + L-Threonine + 5 L-Methionine + L-Histidine | mitochondrion | - | - | 17466261
Boundary reactions, nucleus, leaves the system: 13-Cis-Oxo-Retinoic Acid; 13-Cis-Retinoate; Deoxyadenosine Triphosphate; Deoxycytidine-5'-Triphosphate; Deoxyguanosine-5'-Triphosphate; Deoxythymidine-5'-Triphosphate; 4 Hydroxy Retinoic Acid; 4-Oxo-13-Cis-Retinoate; Calcitriol; 4-Aminobutanoate; Iinosine-5'-Triphosphate; (2S,3R)-2-Azaniumyl-3-Hydroxyoctadecyl Phosphate; Sphingosine 1-Phosphate; Ganglioside Gm1; Gda1 Hs; 1-Phosphatidyl-1D-Myo-Inositol 3,5-Bisphosphate; All-Trans-Retinoate; 15S-Hydroperoxyeicosatetraenoate; 5-Methyltetrahydrofolate; 5,6,7,8-Tetrahydrofolate; Biotin.
Boundary reactions, lysosome, leaves the system: Protein Asparagine; Protein-Linked Serine Or Threonine Residue (O-Glycosylation Site); Protein-Linked Serine Residue (Glycosaminoglycan Attachment Site); Gd3.
Boundary reactions, cytosol, leaves the system: Alpha-Tocotrienol; Beta-Tocopherol; 2-Keto-3-Deoxy-D-Glycero-D-Galactononic Acid; Melanin; Spermine; (+)-Gama-Tocopherol; L-Citrulline; Taurine; L-Cystine; Anthranilate; Folate; Nicotinamide; (R)-Pantothenate; L-Ascorbate; Potassium; Phosphatidylethanolamine; Adenosine-5'-Diphosphate-D-Ribose 2-Phosphate; 2-Oxoglutarate; Band Membrane Protein (Methylated, Universal, Erythrocyte -> 2.1,3,4.1); Formate; 1D-Myo-Inositol 1,3,4,5-Tetrakisphosphate; 1D-Myo-Inositol 1,3,4-Trisphosphate; 1D-Myo-Inositol 1,4,5-Trisphosphate; (1R,2R,3R,4R,5R,6S)-2,3,5,6-Tetrahydroxy-4-(Phosphonatooxy)Cyclohexyl Phosphate; Phosphatidylcholine; Menaquinone-10; Menaquinone-11; Menaquinone-7; Menaquinone-8; Menaquinone-9; D-Galactosamine; N-Acetylmethionine; Myelin Sheath; Neuromelanin; Nitrite; Tachysterol 3; 6-Hydroxydopamine-Quinone; Phytosphingosine-1-Phosphate; Phosphocreatine; Sodium; 2-Hydroxyhexadecanal; Biomass; 12-Dehydrocholic acid; 12-Oxodeoxycholic acid; 12oxo-3alpha,7alpha-Dihydroxy-5beta-cholan-24-oic acid; 3-Dehydrochenodeoxychollyc acid; 7oxo-3alpha-hydroxy-5beta-cholan-24-oic acid; 3-Dehydrocholic acid; 3oxo-7alpha,12alpha-Dihydroxy-5beta-cholan-24-oic acid; 3-dehydro-Deoxycholate; 3-dehydro-Lithocholate; 7-Dehydrochenodeoxycholic acid; 7oxo-3alpha-hydroxy-5beta-cholan-24-oic acid; 7-Dehydrocholic acid; 7-Oxodeoxycholic acid; 7oxo-3alpha,12alpha-Dihydroxy-5beta-cholan-24-oic acid; Cholic acid-24glucuronide, CA-24G; Cholic acid 3-sulfate; Chenodeoxycholic acid-24glucuronide, CDCA-24G; Chenodeoxycholic acid-3glucuronide, CDCA-3G; Coprostanol; Deoxycholic acid-24glucuronide, CDA-24G; Deoxycholic acid-3glucuronide, CDA-3G; Deoxycholic acid 3-sulfate; Glycocholic acid 3-sulfate; Glycochenodeoxycholic acid 3-sulfate; Glycodeoxycholic acid 3-sulfate; Glycoursodeoxycholic acid 3-sulfate; Hyocholic acid-24glucuronide, HCA-24G; Hyocholic acid-6glucuronide, HCA-6G; Hyodeoxycholic acid-24glucuronide, HDCA-24G; Hyodeoxycholic acid-6glucuronide, HDCA-6G; Hyocholic acid; gamma-Muricholate; Isochenodeoxycholic acid; 3beta,7alpha-Dihydroxy-5beta-cholanic acid; Isochenodeoxycholic acid; 3beta,7alpha,12alpha-Trihydroxy-5beta-cholanic acid; Lithocholic acid-24glucuronide, CDCA-24G; Lithocholic acid-3glucuronide, CDCA-3G; Lithocholic acid 3-sulfate; Taurocholic acid 3-sulfate; Taurochenodeoxycholic acid 3-sulfate; Taurodeoxycholic acid 3-sulfate; Taurohyocholic acid; N-(3alpha,6alpha,7alpha-Trihydroxy-5beta-cholan-24-oyl)taurine; Tauroursodeoxycholic acid 3-sulfate; Ursocholic acid; 3alpha,7beta,12alpha-Trihydroxy-5beta-cholan-24-oic acid; 3alpha,7beta,12alpha-Trihydroxy-5beta-cholanic acid; 7beta-Hydroxyisocholic acid; 7-Epicholic acid; Ursodeoxycholic acid 3-sulfate; 5-S-Glutathionyl-L-Dopa; 5-S-Cysteinyldopa; 4-S-Glutathionyl-5,6-Dihydroxyindoline; 5,6-Indolequinone-2-Carboxylate; Indole-5,6-Quinone; 5-S-Cysteinyldopamine; 5-S-Glutathionyl-Dopamine; Dopaminochrome; 4-Aminobutanoate; Dopamine; Serotonin; Adrenaline; Acetylcholine; Histamine; Kynurenic Acid; Norepinephrine; Tyramine; L-Kynurenine; DNA 5-Methylcytosine.
Boundary reactions, Golgi apparatus, leaves the system: Core 5; Core 7; Core 8; Disialyl-T Antigen; GlcNac-Alpha-1,4-Core 2; ((N-Acetyl-D-Glucosaminyl)5-(Alpha-D-Mannosyl)2-Beta-D-Mannosyl-Diacetylchitobiosyl)-L-Asparagine (Protein); Sialyl-Tn Antigen; Gd3; Potassium; Sodium.
Boundary reactions, mitochondrion, leaves the system: Deoxyadenosine Triphosphate; Deoxycytidine-5'-Triphosphate; Deoxyguanosine-5'-Triphosphate; Deoxythymidine-5'-Triphosphate; Trans-4-Hydroxy-L-Proline; Gd3; Thiamin; Cob(Ii)Alamin; Cob(I)Alamin; 1-Alpha,24R,25-Trihydroxyvitamin D2; Biotin.
Boundary reactions, endoplasmic reticulum, leaves the system: Deacylated-(Phosphoethanolaminyl-Dimannosyl),(Phosphoethanolaminyl)-Mannosyl-Glucosaminyl-Acylphosphatidylinositol; Deacylated-Glycophosphatidylinositol (Gpi)-Anchored Protein; Ethanolamine Phosphate; Glycophosphatidylinositol (Gpi) Signal Sequence (C-Terminal Peptide); M3Gacpail Prot Heparan Sulfate; ({[(mannosyl),(phosphoethanolaminyl)]-dimannosyl},{phosphoethanolaminyl})-mannosyl-glucosaminyl-acylphosphatidylinositol-Protein (M4B); 5(S)-Hydroperoxyeicosatetraenoic Acid; Phosphatidylethanolamine; Palmitoyl Coenzyme A (N-C16:0 Coenzyme A); Sodium; 15S-Hydroperoxyeicosatetraenoate.
Boundary reactions, Golgi apparatus, both ways: T-Antigen (Core 1).
Boundary reactions, extracellular space, both ways: 10-Formyltetrahydrofolate; 10-Formyltetrahydrofolate-[Glu](5); 10-Formyltetrahydrofolate-[Glu](6); 10-Formyltetrahydrofolate-[Glu](7); Fatty Acid 11-Cis-Retinol; 13-Cis-Retinoyl Glucuronide; 1 Acyl Phosphoglycerol; 24R,25-Dihyoxyvitamin D2; (24R)-24,25-Dihydroxycalciol; 2-Hydroxy-4-Nitrophenolate; 25-Hydroxyvitamin D2; Calcidiol; 2-Hydroxybutyrate; 2-Methylcitrate; 3,4-Dihydroxyphenylethyleneglycol; L-Dopa; 3,5-Cyclic Guanosine Monophosphate; (S)-3-Aminoisobutyric Acid; D-3-Amino-Isobutanoate; 3-Methylimidazoleacetic Acid; 4-Hydroxy Debrisoquine; 4-Hydroxyphenylacetate; 4-Methylpentanal; 4-Hydroxy Tolbutamide; 4-Nitrophenolate; 4-Nitrophenyl Sulfate; 4-Pyridoxate; 17Beta-Hydroxy-5Alpha-Androstan-3-One; 5Alpha-Dihydrotestosterone Glucuronide; 5Alpha-Dihydrotestosterone Sulfate; Pentaglutamyl Folate (Dhf); 5-Formyltetrahydrofolate; 5-Hydroxy Omeprazole; 5-Hydroxy-L-Tryptophan; 5-Methyltetrahydrofolate; Pentaglutamyl Folate (Thf); Hexaglutamyl Folate (Dhf); 6-Beta-Hydroxy Testosterone; Hexaglutamyl Folate (Thf); Heptaglutamyl Folate (Dhf); Heptaglutamyl Folate (Thf); Fatty Acid 9-Cis-Retinol; L-Arabinitol; Acetone; Type Iiia Glycolipid; Type Iiiab; Acetylcholine; Sialyl-(1,3)-Sialyl-(2,6)-Galactosylgloboside; Salyl-(2,3)-Sialyl-(2,6)-Galactosylgloboside; 3',8'-LD1; Disialyl-Galactosylgloboside; Vi3Neuac-Nlc6Cer; Adenosine Diphosphate; Adenosine-5'-Diphosphate-D-Ribose 2-Phosphate; Adrenic Acid; Adrenaline; Aflatoxin B1; 3Alpha-Hydroxy-5Beta-Androstan-17-One 3-Glucosiduronic Acid; 1-Alkyl 2-Lysoglycerol 3-Phosphocholine; Beta-Alanine; D-Alanine; Aldosterone; Adenosine Monophosphate; Androsterone; Androsterone 3-Glucosiduronic Acid; Antipyrine; Alpha-Pinene Oxide; (+)-Alpha-Pinene; (20S)-20-Hydroxypregn-4-En-3-One; Aquacob(III)Alamin; Arachidic Acid; Arachidonate; L-Ascorbate; D-Aspartate; Adenosine Triphosphate; (+)-Alpha-Tocopherol; Alpha-Tocotrienol; (R)-3-Hydroxybutyrate; Bis(Beta-Glucosyluronate)Bilirubin; Mono(Glucosyluronic Acid)Bilirubin; Bilirubin; Biocytin; Beta-Tocopherol; 3,5-Cyclic Adenosine Monophosphate; Beta-Carotene; (-)-Trans-Carveol; Calcitroic Acid (D3); Choline; Cholate; Cholesterol; Chitin; Docosapentaenoic Acid; Cytidine 5'-Monophosphate; Carbon Monoxide; Coumarin; Creatine; Ceramide 1-Phosphate; L-Carnitine; Cortisol; Corticosterone; Cervonic Acid, C22:6 N-3; Chondroitin Sulfate A (GalNac4S-Glca) Proteoglycan; Chondroitin Sulfate B / Dermatan Sulfate (Idoa2S-GalNac4S) Proteoglycan; Chondroitin Sulfate C (GalNac6S-Glca) Proteoglycan; Chondroitin Sulfate D (GlcNac6S-Glca2S) Proteoglycan; Chondroitin Sulfate E (GalNac4,6Dis-Glca) Proteoglycan; Hydrogen Cyanide; Diglyceride; (4Z,7Z,10Z,13Z,16Z)-Docosa-4,7,10,13,16-Pentaenoic Acid; Debrisoquine; Glycochenodeoxycholate; Dehydroascorbide; 3Beta-Hydroxyandrost-5-En-17-One 3-Sulfate; 7,8-Dihydrofolate; Digalactosylceramidesulfate; Dihomo-Gamma-Linolenate; Demethylated Antipyrine; 2,6 Dimethylheptanoyl Carnitine; Dopamine; Dopamine 3-O-Sulfate; Aflatoxin B1 Exo-8,9-Epoxide; Ebastine; Hydroxylated Ebastine; Omega-3-Arachidonic Acid; (9E)-Octadecenoic Acid; Estradiol; 17Beta-Estradiol 3-Glucosiduronic Acid; 16-Glucuronide-Estriol; Estrone 3-Glucosiduronic Acid; Estrone 3-Sulfate; Iii3Fuc-Nlc6Cer; Lea Glycolipid; (Gal)2 (GalNac)1 (Glc)1 (GlcNac)1 (LFuc)2 (Cer)1; Iv3-A-Neuac,Iii3-A-Fuc-Nlc4Cer; Iv3-A-Neu5Ac,Iii4-A-Fuc-Lc4Cer; Ley Glycolipid; V3Fuc,Iii3Fuc-Nlc6Cer; (Gal)4 (Glc)1 (GlcNac)3 (LFuc)3 (Cer)1; (Gal)3 (Glc)1 (GlcNac)2 (LFuc)3 (Cer)1; Leb Glycolipid; Lacto-N-Fucopentaosyl Iii Ceramide; (Gal)3 (Glc)1 (GlcNac)1 (LFuc)2 (Cer)1; Fucosyl Galactosylgloboside; L-Fucose; Gal-GlcNac-Gal Globoside; (Gal)3 (Glc)1 (GlcNac)1 (LFuc)1 (Cer)1; (Gal)4 (Glc)1 (GlcNac)2 (LFuc)1 (Cer)1; (Gal)6 (Glc)1 (GlcNac)3 (LFuc)2 (Cer)1; Gal-Gal-Gal-Gal-Gal-Glc-Cer; Globoside.
Boundary reactions, extracellular space, both ways: Glycocholate; Gd1Beta; Gd1C; Guanosine-5'-Diphosphate; 5-L-Glutamyl-L-Alanine; (S)-Glycerate; Glycogen, Structure 2 (Glycogenin-1,6-{7[1,4-Glc], 4[1,4-Glc]}); Glycogen, Structure 4 (Glycogenin-1,6-{2[1,4-Glc], [1,4-Glc]}); Glycogen, Structure 5 (Glycogenin-2[1,4-Glc]); Guanosine-5'-Monophosphate; Gp1C; Gp1C Alpha; Gq1B; Gq1Balpha; Guanosine; Gt1A; Glutathione Disulfide (Oxidized Glutathione); Reduced Glutathione; Guanosine-5'-Triphosphate; Hydrogen Peroxide; Hyaluronan; Hyaluronan Biosynthesis, Precursor 1; Bicarbonate; Umbelliferone; Hexadecanoate (N-C16:0); Hexadecenoate (N-C16:1); 4-Hydroxyestradiol; Cerotic Acid; Histamine; L-Homoserine; Margaric Acid; Heparan Sulfate Proteoglycan; 6 Alpha Hydroxy Taxol/ 6 Alpha Hydroxy Paclitaxel; Iodide; Inosine-5'-Diphosphate; Inosine-5'-Monophosphate; Myo-Inositol; Keratan Sulfate I; Keratan Sulfate I, Degradation Product 1; Keratan Sulfate Ii (Core 2-Linked); Keratan Sulfate Ii (Core 4-Linked); (R)-Lactate; L-Cystine; Leukotriene A4; Leukotriene B4; Leukotriene C4; Leukotriene D4; Leukotriene E4; Leukotriene F4; Lignocerate; Limonene; Lipoate; Linoelaidic Acid (All Trans C18:2); Linoleate; Alpha-Linolenate; Gamma-Linolenate; 1-Acyl-Sn-Glycero-3-Phosphocholine; Monoacylglycerol 2; Methanol; 3-Mercaptolactate-Cysteine Disulfide; Methylglyoxal; N-Acetyl-Beta-D-Glucosaminyl-1,2-Alpha-D-Mannosyl-1,3-(N-Acetyl-Beta-D-Glucosaminyl-1,2-Alpha-D-Mannosyl-1,6)-(N-Acetyl-Beta-D-Glucosaminyl-1,4)-Beta-D-Mannosyl-1,4-N-Acetyl-Beta-D-Glucosaminyl-R; Nicotinamide Adenine Dinucleotide; Nicotinamide Adenine Dinucleotide Phosphate; Nicotinamide; Nifedipine; Nitric Oxide; Naphthalene; Norepinephrine; Sulfate Derivative Of Norepinephrine; Nervonic Acid; Superoxide; 9-O-Acetylated Gd3; 9-O-Acetylated Gt3; Octadecanoate (N-C18:0); Octadecenoate (N-C18:1); Octanoate (N-C8:0); Omeprazole; Naphthalene Epoxide; Oxalate; 1-Alkyl 2-Acteylglycerol 3-Phosphocholine; Phosphatidylcholine; Phosphatidylethanolamine; Peptidyl-L-Lysine; Perillyl Alcohol; Phosphatidylglycerol; (2S)-4-Carbamoyl-2-(2-Phenylacetamido)Butanoate; Phylloquinone; Phytanate; Progesterone; D-Proline; Prostaglandin D2; Prostaglandin E1; Prostaglandin E2; Prostaglandin F2Alpha; Phosphatidylserine; Pentadecanoic Acid; D-Ribitol; Fatty Acid Retinol; Retinol; 9-Cis-Retinol; 11-Cis-Retinol; All-Trans-Retinoate; Retinoyl Glucuronide; R Total; R Total 2 Position; R Total 3 Position; Pa6; De-Fuc Form Of Pa6; Sarcosine; Selenate; D-Serine; (S)-3-Sulfonatolactate; Sphingosylphosphorylcholine; (2S,3R)-2-Azaniumyl-3-Hydroxyoctadecyl Phosphate; Sphingosine 1-Phosphate; Serotonin; Starch, Structure 1 (1,6-{7[1,4-Glc], 4[1,4-Glc]}); Starch, Structure 2 (1,6-{2[1,4-Glc], [1,4-Glc]}); Stearidonic Acid C18:4, N-3; Triglyceride; D-Tagatose; Paclitaxel; Taurocholic acid; Thiocyanate; Taurochenodeoxycholate; 6Z,9Z,12Z,15Z,18Z,21Z-Tetracosahexaenoic Acid; 9Z,12Z,15Z,18Z,21Z-Tetracosapentaenoic Acid; 6Z,9Z,12Z,15Z,18Z-Tetracosapentaenoic Acid; 9Z,12Z,15Z,18Z-Tetracosatetraenoic Acid; 5,6,7,8-Tetrahydrofolate; Thiamin Monophosphate; Thiamine-Triphosphate; Thymine; L-Thyroxine; Timnodonic Acid C20:5, N-3; Tolbutamide; 3,3,5-Triiodo-L-Thyronine; Triiodothyronine Sulfate; Testosterone; Testosterone 3-Glucosiduronic Acid; Testosterone Sulfate; Thiosulfate; Tetradecanoic Acid; Thromboxane A2; Tyramine O-Sulfate; Tyr-194 Of Apo-Glycogenin Protein (Primer For Glycogen Synthesis); Uridine Diphosphate; Uridine-5'-Monophosphate; Urate.
Boundary reactions, extracellular space, both ways: Uridine-5'-TrIphosphate; Vaccenic Acid; Vitamin D2; Calciol; Omega Hydroxy Dodecanoate (N-C12:0); Omega Hydroxy Hexadecanoate (N-C16:0); W Hydroxy Testosterone; Omega Hydroxy Tetradecanoate (N-C14:0); Cholesterol Ester; Cholesterol Ester; (24S)-7Alpha,24-Dihydroxycholesterol; 7Alpha,25-Dihydroxycholesterol; 7Alpha,27-Dihydroxycholesterol; Xylitol; (+)-Gama-Tocopherol; 4-Aminobutanal; N-Acetyl-D-Mannosamine; 7,8-Dihydroneopterin 3-Triphosphate; Cytidine-5'-Triphosphate; Dgmp; Deoxyguanosine-5'-Triphosphate; Glycerone; Dihydroxyacetone Phosphate; Deoxythymidine-5'-Phosphate; Deoxythymidine-5'-Triphosphate; Flavin Adenine Dinucleotide Oxidized; Formaldehyde; D-Glucose 1-Phosphate; Isomaltose, Brachiose; Hydrosulfide; 4-Nitrophenyl-Phosphate; Dihydroneopterin; 3-Keto-Beta-D-Galactose; Lactose-6P; Galactosylglycerol; 3-Ketolactose; Gamma-Glutamyl-Beta-Cyanoalanine; Uroporphyrinogeni; Coproporphyrinogen I; Gamma-Glutamyl-3-Aminopropiononitrile; Gm2-Pool; Gm1-Pool; Iinosine-5'-Triphosphate; Orotate; 5-Phospho-Alpha-D-Ribose 1-Diphosphate; Pyridoxal 5-Phosphate; Uridine-5'-Diphosphate-Glucose; Sulfite; Spermine; Prostaglandin H2; Prostaglandin I2; Cytidine-5'-DIphosphate; Deoxythymidine-5'-Diphosphate; L-3-Cyanoalanine; Albumin; Antichymotrypsin; Antitrypsin; Apoa1; L-Citrulline; Lepidimoide; Xanthurenic Acid; Fibrinogen; Haptoglobin; Plasminogen; Prothrombin; Apotransferin; Chitobiose; Chenodeoxycholate; Taurolithocholate; Glycolithocholate; Tauroursodeoxycholate; Glycoursodeoxycholate; Sulfochenodeoxycholate; Gm4-Pool; Glutathionyl-Leuc4; 1-(S-Glutathionyl)-2,4-Dinitrobenzene; S-Glutathionyl-Ethacrynic-Acid; Zinc; Lithocholate; Ursodeoxycholate; Sulfoglycolithocholate; Sulfotaurolithocholate; 3,3',5'-Triiodothyronine; 9S,11,15S-Trihydroxy-Thromboxa-5Z,13E-Dien-1-Oic Acid; Prostaglandin-A1; Prostaglandin-A2; Prostaglandin-B1; Prostaglandin-B2; Prostaglandin-C1; Prostaglandin-C2; Prostaglandin-D1; Prostaglandin-D3; Prostaglandin-E3; Prostaglandin-F1Alpha; Prostaglandin-F2Beta; Prostaglandin-G2; Malonyl Coenzyme A; Arachidoyl Coenzyme A; Coenzyme A; 3-Oxodocosanoyl Coenzyme A; Spermine Monoaldehyde; Spermidine Monoaldehyde 2; Spermidine Dialdehyde; Hypothiocyanite; Spermine Dialdehyde; Spermidine Monoaldehyde 1; Maltopentaose; Beta-Casomorphin; Beta-Casomorphin (1-6); Neocasomorphin; Neocasomorphin (1-5); Apelin-13; Apelin (1-12); Maltoheptaose; Maltodecaose; Maltononaose; Cyanosulfurous Acid Anion; Cyanate; 2,3-Cyclic Uridine-5'-Monophosphate; 3-Uridine-5'-Monophosphate; Kinetensin; Kinetensin 1-7; Kinetensin 1-8; Neuromedin N; Neuromedin N (1-4); Kinetensin 1-3; Kinetensin 4-8; N-Acetyl-Seryl-Aspartyl-Lysyl-Proline; N-Acetyl-Seryl-Aspartate; Lysyl-Proline; Hypochlorous Acid; Nitryl Chloride; Gama-Cehc-Glucuronide; Gama-Carboxyethyl-Hydroxychroman; Uridine-5'-Diphosphate-D-Galactose; N-Acylsphingosine; D-Galactosyl-N-Acylsphingosine; Alloxan; Cytidine-5'-Diphosphate-Ethanolamine; 1,2-Diacyl-Sn-Glycerol (Didodecanoyl, N-C12:0); Alpha-Cehc-Glucuronide; 3'-Carboxy-Alpha-Chromanol; (5Z,9E,14Z)-(8Xi,11R,12S)-11,12-Epoxy-8-Hydroxyicosa-5,9,14-Trienoate; 3-Hydroxy Butyryl Carnitine; 3-Hydroxydodecanoylcarnitine; 3-Hydroxydecanoylcarnitine; 3-Hydroxyhexadecenoylcarnitine; 3-Hydroxyhexadecanoylcarnitine; 3-Hydroxy-Isovaleryl Carnitine; 3-Hydroxyoctadecadienoylcarnitine.
Boundary reactions, extracellular space, both ways: 3-Hydroxyoctadecanoyl Carnitine; 3-Hydroxy-Octadecenoyl Carnitine; 3-Hydroxy-Tetradecanoyl Carnitine; 3-Hydroxy Tetradecenoyl-7-Carnitine; 3-Hydroxy Trans7,10-Hexadecadienoyl Carnitine; 3-Hydroxy Trans5,8Tetradecadienoyl Carnitine; Decenoyl Carnitine; Decanoyl Carnitine; Sebacoyl Carnitine; Dodecanedioyl Carnitine; Hexadecanedioic Acid Mono-L-Carnitine Ester; Malonyl Carnitine; Butyryl Carnitine; Succinyl Carnitine; Tiglyl Carnitine; Glutaryl Carnitine; Hexanoyl Carnitine; Adipoyl Carnitine; Octenoyl Carnitine; Octanoyl Carnitine; Suberyl Carnitine; Dodecenoyl Carnitine; Lauroyl Carnitine; Decadienoyl Carnitine; 13-Docosenoate; Docosanoic Acid; Docosanedioicacid; Isovaleryl Carnitine; Tetradecadienoyl Carnitine; Tetradecenoyl Carnitine; Trans-4-Hydroxy-L-Proline; Adenosylcobalamin; D-Alanyl-D-Alanine; Beta-Glucans; Carnosine; Deoxycholate; Beta Glucan-Glycocholate Complex; Beta Glucan-Taurocholic Acid Complex; Beta Glucan-Taurodeoxycholic Acid Complex; Glycyl-Glycine; Glycylsarcosine; Gums; Guar Gum-Deoxyxholic Acid Complex; Guar Gum-Glycocholate Complex; Guar Gum-Taurocholic Acid Complex; Leucyl-Glycine; Leucylleucine; Pectin; Pectin-Deoxycholic Acid Complex; Pectin-Glycocholate Complex; Pectin-Taurocholic Acid Complex; Psyllium; Psillium-Glycocholic Acid Complex; Psyllium-Taurocholic Acid Complex; Psyllium-Taurodeoxycholic Acid Complex; Taurodeoxycholic Acid; Cysteamine; Dephospho Coenzyme A; Flavin Mononucleotide; Hypotaurine; Hydroxide Ion; Pantetheine 4-Phosphate; Pantetheine; Ubiquinone-10; 3-(4-Hydroxyphenyl)Pyruvate; 3-Methyl-2-Oxobutanoate; 3-Methyl-2-Oxopentanoate; 4-Methyl-2-Oxopentanoate; 5-Methylthioadenosine; 5-Oxoprolinate; S-Adenosyl-L-Homocysteine; 5-Amino-1-(5-Phospho-D-Ribosyl)Imidazole-4-Carboxamide; Anthranilate; N-Carbamoyl-L-Aspartate; L-Iduronate; 2-Phospho-D-Glycerate; 5-Hydroxyindoleacetate; N-Carbamoyl-Beta-Alaninate; Choline Phosphate; Creatinine; L-Cystathionine; Deoxycytidylic Acid; N,N-Dimethylglycine; Ethanolamine Phosphate; Glycerophosphocholine; D-Glyceraldehyde; Guanidinoacetic Acid; L-Homocysteine; Isocitric Acid; Kynurenic Acid; L-2-Aminoadipate; L-Kynurenine; Phosphoenolpyruvate; Quinolinic Acid; Xanthylic Acid; Xanthosine; 3-Phospho-D-Glycerate; 3-Hydroxyanthranilate; Uridine-5'-Diphosphate-Glucuronate; 3-Hydroxy-L-Kynurenine; Nicotinate D-Ribonucleotide; Orotidine 5'-Phosphate; Glycerol 3-Phosphate; L-Arginosuccinic Acid; O-Acetylcarnitine; O-Propanoylcarnitine; 6Z,9Z-Octadecadienoylcarnitine; L-Oleoylcarnitine; O-Octadecanoyl-R-Carnitine; L-Palmitoylcarnitine; Palmitoleoyl-Carnitine; 3-Methyl-Thio-Propionate; 8,9-Epoxyeicosatrienoic Acid; 12-Hydroperoxyeicosa-5,8,10,14-tetraenoate; 15S-Hydroperoxyeicosatetraenoate; 15-Keto-Prostaglandin F2A; 21-Hydroxypregnenolone; 2-Oxoadipate; 3-(4-Hydroxyphenyl)Lactate; 3-Hydroxy-2-Methylpropanoate; 3-Hydroxypropionate; 3-(3-Hydroxy-Phenyl)Propionate Hydroxy Derivative Glucuronide; 3-Methylhistidine; 3-Ureidoisobutyrate; 4-Acetamidobutanoate; 4-(Trimethylammonio)Butanoate; 5,6-Dihydrothymine; 5,6-Dihydrouracil; 5(S)-Hydroperoxyeicosatetraenoic Acid; Cholesta-5,7-Dien-3Beta-Ol; Acetyl-Glycine; Acetyl-L-Lysine; N(2)-Acetyl-L-Ornithine; Acetyl-Threonine; Adipic Acid; 2-Hydroxyadipic Acid; S-Adenosyl-L-Methionine; 19-Hydroxyandrost-4-Ene-3,17-Dione; O-Arachidonoyl Ethanolamine; Biliverdin; (S)-2-Aminobutanoate; N-Acetylmethionine; 13-L-Hydroperoxylinoleic Acid; 5-Hydroxyeicosatetraenoate; Prostaglandin J2; Lipoxin A4; Lipoxin B4; Anandamide; 5,6-Epoxy-8,11,14-eicosatrienoic Acid; 11,12-Epoxyeicosatrienoic Acid.
Boundary reactions, extracellular space, both ways: 14,15-Epoxy-5,8,11-Eicosatrienoic Acid; 9,10-Epoxyoctadecenoic acid (9(10)-EpOME); (9Z)-12,13-Epoxyoctadecenoic acid (12(13)-EpOME); 6-Oxo-Prostaglandin F1Alpha; 5Beta-Cholestane-3Alpha,7Alpha,12Alpha,24S,25-Pentol; 8-Dehydrocholesterol; N-Acetyl-L-Alanine; N-Acetyl-L-Asparagine; Beta-Hydroxy-Beta-Methylbutyrate; 3-O-Methyldopa; 6-Trans-Leukotriene B4 (5S,12R-Dihydroxy-6E,8E,10E,14Z-Eicosatetraenoic Acid); 15-Hydroxy-(8Z,11Z,13E)-Eicosatrienoate; 15-Deoxy-Pgd2; Androsterone Sulfate; 5,12,20-Trihete; 15(S)-(15R)-15-Hydroxyeicosa-5Z,8Z,11Z,13E,17Z-Pentaenoate; Leukotriene B5; 14,15-Dihete; Cortisone; C12:0-Ethanolamide, Didecanoyl Ethanolamide; Dihomo-Gamma-Linolenoyl Ethanolamide; Docosahexaenoyl Ethanolamide; Docosatetraenoyl Ethanolamide (22:4, Delta 7, 10, 13, 16); Dodecanedioic Acid; Elaidic carnitine; N-Formimidoyl-L-Glutamate; Malonate; Methylmalonate; Heptadecanoyl Thanolamide (C17:0); Hexadecenoyl Ethanolamide, C16:1-Ethanolamide (Delta 9); Hexadecanediocacid; Homogentisate; Homocarnosine; Homocitrulline; Hexanoyl Coenzyme A (N-C6:0Coenzyme A); W-Carboxy Leukotriene B4; W-Hydroxyl Leukotriene B4; Linoleoyl Ethanolamide; Linoleyl Carnitine; L-Pipecolic Acid; 1-Arachidonoyl Glycerol; 1-Linoleoylglycerol; 1-Oleoylglycerol; 1-Palmitoylglycerol; 1-Stearoylglycerol; (R)-Mevalonate; 1D-Myo-Inositol 1-Phosphate; N-Acetyl-L-Aspartate; N-(Omega)-Hydroxyarginine; Oleoyl Ethanolamide; 1-Arachidonoylglycerophosphoinositol; 1-Palmitoylglycerophosphoinositol; 1-Stearoylglycerophosphoinositol; 2-Linoleoylglycerophosphocholine; 2-Oleoylglycerophosphocholine; 2-Palmitoylglycerophosphocholine; 2-Stearoylglycerophosphocholine; 1-Arachidonoyl-Glycero-3-Phosphocholine; 1-Docosahexaenoylglycerophosphocholine; 1-Eicosadienoylglycerophosphocholine (Delta 11,14); 1-Eicosatrienoylglycerophosphocholine (Delta 11, 14, 17); 1-Heptadecanoylglycerophosphocholine; 1-Linoleoylglycerophosphocholine (Delta 9,12); 1-Myristoylglycerophosphocholine; 1-Pentadecanoylglycerophosphocholine, Sn1-Lpc (15:0); 1-Octadeca-Trienoylglycerophosphocholine, Sn1-Lpc (18:3, Delta 9, 12, 15); 1-Octadeca-Trienoylglycerophosphocholine, Sn1-Lpc (18:3, Delta 6, 9, 12); 1-Nonadecanoylglycerophosphocholine, Sn1-Lpc (19:0); 1-Eicosenoylglycerophosphocholine (Delta 11) ,Sn1-Lpc (20:1); 1-Dihomo-Linolenoylglycerophosphocholine (20:3, Delta 8, 11, 14), Lysopc A C20:3; 1-Eicosatetraenoylglycerophosphocholine (Delta 8, 11, 14, 17), Sn1-Lpc (20:4); 1-Eicosapentenoylglycerophosphocholine (Delta 5, 8, 11, 14, 17), Sn1-Lpc (20:5); 1-Docosatetraenoylglycerophosphocholine (Delta 7, 10, 13, 16), Sn1-Lpc (22:4); 1-Docosapentenoylglycerophosphocholine (Delta 7, 10, 13, 16, 19), Sn1-Lpc (22:5)-W3; 1-Docosapentenoylglycerophosphocholine (Delta 4, 7, 10, 13, 16), Sn1-Lpc (22:5)-W6; 1-Docosahexenoylglycerophosphocholine (Delta 4, 7, 10, 13, 16, 19), Sn1-Lpc (22:6); 1-Lignocericylglycerophosphocholine (24:0), Lysopc A C24; Lysopc A C26:1 (Delta 5); Lysopc A C28:0; Lysopc A C28:1 (Delta 5); 1-Oleoylglycerophosphocholine (Delta 9); 1-Palmitoylglycerophosphocholine; 1-Palmitoleoylglycerophosphocholine (Delta 9); 1-Stearoylglycerophosphocholine; Erythro-5-Hydroxy-L-Lysine; 1-Didecanoylglycerophosphoethanolamine (C12:0 Pe); 1-Tridecanoylglycerophosphoethanolamine (C13:0 Pe); 1-Myristoylglycerophosphoethanolamine (C14:0 Pe); 1-Pentadecanoylglycerophosphoethanolamine (C15:0 Pe); 1-Hexadecenoylglycerophosphoethanolamine (C16:1 Pe, Delta 9); 1-Heptadecanoylglycerophosphoethanolamine (C17:0 Pe); 1-Eicosatrienoylglycerophosphoethanolamine (Delta 11, 14, 17), Lpe (20:3); 1-Docosatetraenoyglycerophosphoethanolamine (22:4, Delta 7, 10, 13, 16); 1-Docosahexenoylglyceroethanolamine (Delta 4, 7, 10, 13, 16, 19), Lpe (22:6); 2-Linoleoylglycerophosphoethanolamine; 1-Arachidonoyl-Sn-Glycero-3-Phosphoethanolamine; 1-Dihomo-Linolenoylglycerophosphoethanolamine (20:3, Delta 8, 11, 14); 1-Linoleoylglycerophosphoethanolamine (Delta 9,12); Pentadecanoyl Thanolamide (C15:0); 1-Oleoylglycerophosphoethanolamine (Delta 9); 1-Palmitoylglycerophosphoethanolamine; 1-Stearoylglycerophosphoethanolamine; Palmitoylethanolamide; L-Saccharopinate; Sebacicacid; Sm (D18:0/24:1), Sphingomyelin; Sm (D18:1/14:0), Sphingomyelin; Sm (D18:1/15:0), Sphingomyelin; Sm (D18:1/16:0), Sphingomyelin; Sm (D18:1/16:1), Sphingomyelin; Sm (D18:1/17:0), Sphingomyelin; Sm (D18:1/18:0), Sphingomyelin; Sm (D18:1/18:1), Sphingomyelin; Sm (D18:1/20:0), Sphingomyelin; Sm (D18:1/20:1), Sphingomyelin; Sm (D18:1/21:0), Sphingomyelin; Sm (D18:1/22:0), Sphingomyelin; Sm (D18:1/22:1), Sphingomyelin; Sm (D18:1/23:0), Sphingomyelin; Sm (D18:0/24:0), Sphingomyelin; Sm (D18:0/25:0), Sphingomyelin; Stearoyl Ethanolamide; Suberic Acid; Cia-5,8, Tetradecadienoic Acid; C14:0-Ethanolamide, Tetradecanoyl Ethanolamide; L-Threonate; N6,N6,N6-Trimethyl-L-Lysine; Tridecanoyl Thanolamide (C13:0); Tetradecenoylcarnitine(5); Thromboxane B2; Urocanate; W-Hydroxyl Arachidonic Acid; 1-Vaccenoyl-Cholesterol, Cholesterol-Ester (18:1, Delta 11); 1-Linoleoyl-Cholesterol, Cholesterol-Ester (18:2, Delta 9, 12); 1-Gamma-Linolenoyl-Cholesterol, Cholesterol-Ester (18:3, Delta 6, 9, 12); Cholesteryl Arachidonate, Cholesterol-Ester (20:4, Delta 5,8,11,14); 1-Timnodnoyl-Cholesterol, Cholesterol-Ester (20:5, Delta 5,8,11,14,17); Cholesteryl Docosahexanoate, Cholesterol-Ester (22:6, Delta 4,7,10,13,16,19); Acetyl Isoleucine (Chemspider Id: 9964364); N-Acetylleucine; Acetylhomoserine; Phenylacetylglycine; Estriol; 3-(3-Hydroxy-Phenyl)Propionate; 3-Methoxytyramine; 5-Amino-4-Oxopentanoate; D-Arabitol; N-Acetyl-L-Glutamate; Allantoin; 11-Cis-Eicosenoate.

Subsystem: Exchange/demand reaction